Pneumonitis
Organism: Homo sapiens
Source: DisGeNet, disease

Members (52):
ABCF1, AGT, AHR, CASP1, CCL11, CCL17, CCL19, CCL2, CCL20, CCL24, CCL4, CCL7, CCL8, CCR1, CCR2, CCR6, CCR9, CD40LG, CSF2, CX3CL1, CXCL1, CXCL5, CXCL9, CXCR2, CXCR3, HMOX1, IFNG, IL13, IL17A, IL18, IL1B, IL1R1, IL1R2, IL2RB, IL33, IL4, IL5RA, IL6, IL6ST, ITGB2, MYD88, MYLK, PARP1, PF4, POMC, SIRT1, SPP1, TGFB1, TLR4, TNF
TNFRSF1A, TNFRSF1B